# Complement
Organism: Homo sapiens
Source: Raredon 2019

Ligand -> receptor pairs (+ joins subunits):
- C3 -> C3AR1
- C3 -> ITGAX
- C3 -> LRP1
- C5 -> C5AR1
- C5 -> C5AR2
- RPS19 -> C5AR1
- C3 -> ITGB2

Ligand-side genes: C3 (Complement C3); C5 (Complement C5); RPS19 (Small ribosomal subunit protein eS19)
Receptor genes: C3AR1 (C3a anaphylatoxin chemotactic receptor); C5AR1 (C5a anaphylatoxin chemotactic receptor 1); C5AR2 (C5a anaphylatoxin chemotactic receptor 2); ITGAX (Integrin alpha-X); ITGB2 (Integrin beta-2); LRP1 (Prolow-density lipoprotein receptor-related protein 1)